MNXR114803: S-adenosyl-L-methionine:12-ethyl-8-propyl-3-vinylbacteriochlorophyllide d C-8(2)-methyltransferase

Reaction: S-adenosyl-L-homocysteine + 12-ethyl-8-isobutyl-3-vinylbacteriochlorophyllide d + H(+) = S-adenosyl-L-methionine + 12-ethyl-8-propyl-3-vinylbacteriochlorophyllide d
Mass and charge balanced.
Compounds:
- S-adenosyl-L-homocysteine (MNXM1102167; chebi:57856), C14H20N6O5S, charge 0, SMILES NC1=NC=NC2=C1N=CN2[C@@H]1O[C@H](CSCC[C@H]([NH3+])C(=O)[O-])[C@@H](O)[C@H]1O
- 12-ethyl-8-isobutyl-3-vinylbacteriochlorophyllide d (MNXM162618; chebi:90967), C36H37MgN4O3, charge -1, SMILES C=CC1=C(C)C2=CC3=[N+]4C(=C5CC(=O)C6=C5N5C(=C6CC)C=C6C(CC(C)C)=C(C)C7=[N+]6[Mg-2]54N2C1=C7)[C@@H](CCC(=O)[O-])[C@@H]3C
- H(+) (MNXM1; mnx:PROTON), H, charge 1, SMILES [H+]
- S-adenosyl-L-methionine (MNXM1363767; chebi:59789), C15H23N6O5S, charge 1, SMILES C[S+](CC[C@H]([NH3+])C(=O)[O-])C[C@H]1O[C@@H](N2C=NC3=C2N=CN=C3N)[C@H](O)[C@@H]1O
- 12-ethyl-8-propyl-3-vinylbacteriochlorophyllide d (MNXM162402; chebi:90966), C35H35MgN4O3, charge -1, SMILES C=CC1=C(C)C2=CC3=[N+]4C(=C5CC(=O)C6=C5N5C(=C6CC)C=C6C(CCC)=C(C)C7=[N+]6[Mg-2]54N2C1=C7)[C@@H](CCC(=O)[O-])[C@@H]3C
EC numbers: 2.1.1.332 (bacteriochlorophyllide d C-8(2)-methyltransferase)

The same reaction in each source database:
- KEGG R11509 (S-adenosyl-L-methionine:12-ethyl-8-propyl-3-vinylbacteriochlorophyllide d C-8(2)-methyltransferase): 12-Ethyl-8-propyl-3-vinylbacteriochlorophyllide d + S-Adenosyl-L-methionine <=> 12-Ethyl-8-isobutyl-3-vinylbacteriochlorophyllide d + S-Adenosyl-L-homocysteine
- MetaCyc RXN-17432: S-adenosyl-L-methionine + 12-ethyl-8-propyl-3-vinylbacteriochlorophyllide d => S-adenosyl-L-homocysteine + 12-ethyl-8-isobutyl-3-vinylbacteriochlorophyllide d + H+
- Rhea 49176: 12-ethyl-8-propyl-3-vinylbacteriochlorophyllide d + S-adenosyl-L-methionine = 12-ethyl-8-isobutyl-3-vinylbacteriochlorophyllide d + S-adenosyl-L-homocysteine + H(+)
